Regulon: GalR regulon
Species: Bifidobacterium bifidum NCIMB 41171
Database: RegPrecise 3
Biological process: Galactose utilization
Regulator family: DeoR
Regulator locus tag: BbifN4_010100001540
Regulog: GalR - Bifidobacteriaceae
Regulator type: Transcription factor
Size: 4 genes in 2 operons
Method: comparative genomics reconstruction; positions are relative to the first gene's start codon

Regulated operons:
Operon galE1
  Site: TTGTTCT-(3)-ATGTTCA at -149 (score 6.5)
  galE1 (BbifN4_010100008300): UDP-glucose 4-epimerase (EC 5.1.3.2)
Operon galR-galT1-galK
  Site: ATGTGCG-(3)-ATGTTCA at -117 (score 7.6)
  galR (BbifN4_010100001540): Transcriptional regulator of galactose metabolism, DeoR family
  galT1 (BbifN4_010100001545): Galactose-1-phosphate uridylyltransferase (EC 2.7.7.10)
  galK (BbifN4_010100001550): Galactokinase (EC 2.7.1.6)
